MNXR171830: reaction in the MetaNetX namespace

Reaction: UDP (MNXM1102128) + H(+) (MNXM1) + a beta-D-galactosyl-(1->4)-beta-D-glucosyl-(1<->1)-ceramide (MNXM732110) = UDP-alpha-D-galactose (MNXM1104754) + a beta-D-glucosylceramide (MNXM55199)
Mass and charge balanced.
Compounds:
- UDP (MNXM1102128; chebi:58223), C9H11N2O12P2, charge -3, SMILES O=C1C=CN([C@@H]2O[C@H](COP(=O)([O-])OP(=O)([O-])[O-])[C@@H](O)[C@H]2O)C(=O)N1
- H(+) (MNXM1; mnx:PROTON), H, charge 1, SMILES [H+]
- a beta-D-galactosyl-(1->4)-beta-D-glucosyl-(1<->1)-ceramide (MNXM732110; chebi:79208), C16H27NO13*2, charge 0, SMILES [*]C(=O)N[C@@H](CO[C@@H]1O[C@H](CO)[C@@H](O[C@@H]2O[C@H](CO)[C@H](O)[C@H](O)[C@H]2O)[C@H](O)[C@H]1O)[C@@H]([*])O
- UDP-alpha-D-galactose (MNXM1104754; chebi:66914), C15H22N2O17P2, charge -2, SMILES O=C1C=CN([C@@H]2O[C@H](COP(=O)([O-])OP(=O)([O-])O[C@H]3O[C@H](CO)[C@H](O)[C@H](O)[C@H]3O)[C@@H](O)[C@H]2O)C(=O)N1
- a beta-D-glucosylceramide (MNXM55199; chebi:83264), C10H17NO8*2, charge 0, SMILES [*]C(=O)N[C@@H](CO[C@@H]1O[C@H](CO)[C@@H](O)[C@H](O)[C@H]1O)[C@@H]([*])O

The same reaction in each source database:
- Rhea 62552: a beta-D-glucosylceramide + UDP-alpha-D-galactose = a beta-D-galactosyl-(1->4)-beta-D-glucosyl-(1<->1)-ceramide + UDP + H(+)
